Curated model of A. baumannii ATCC 19606 (BioModels MODEL2406250008): Tyrosine metabolism; rn01120 Microbial metabolism in diverse environments; rn01220 Degradation of aromatic compounds
Organism: Acinetobacter baumannii ATCC 19606 = CIP 70.34 = JCM 6841
2 reactions and 2 genes.

1. 4-hydroxyphenylacetate,NADH:oxygen oxidoreductase (3-hydroxylating) (R02698), EC 1.14.14.9
   4-Hydroxyphenylacetate + Oxygen + NADH + H+ <=> 3,4-Dihydroxyphenylacetate + NAD+ + H2O  (cytoplasm)
   Genes: PROKKA_00462

2. 5-Carboxymethyl-2-hydroxymuconate delta2,delta4-2-oxo,delta3-isomerase (R04379), EC 5.3.3.10
   5-Carboxymethyl-2-hydroxymuconate => 5-Carboxy-2-oxohept-3-enedioate  (cytoplasm)
   Genes: PROKKA_02546

Genes: PROKKA_00462, PROKKA_02546